Organism: Homo sapiens
Source: UniProt tissue, tissue

Members (6):
1. DUX4L9, ITGA6, ITGA7, MLYCD, TNNI1, ZNF609

Category: Myotubes